enolaldehyde (cpd22830) in ModelSEED biochemistry

formula C3H4O2, charge 0, mass 72.0; SMILES CC(=O)C=O; InChIKey AIJULSRZWUXGPQ-UHFFFAOYSA-N

MetaCyc CPD-10807

Formed in:
- Glyceraldehyde3-phosphate => Phosphate + enolaldehyde (rxn24594)
Consumed in:
- enolaldehyde <=> 2-Oxopropanal (rxn20828)